RMD5 (SGD:S000002663)
GO-CAM causal activity model. Organism: Saccharomyces cerevisiae S288C.

Annotated activities:
- RMD5 acts in proteasome-mediated ubiquitin-dependent protein catabolic process [PMID 12686616]
- RMD5 acts in ubiquitin-dependent protein catabolic process [PMID 12686616]
- RMD5 acts in negative regulation of gluconeogenesis [PMID 12686616]
- RMD5 has ubiquitin protein ligase activity [PMID 18508925]
- RMD5 has zinc ion binding [PMID 30358795]
Other statements:
- RMD5 (located in cytosol) [PMID 12686616]
- RMD5 (located in nucleus) [PMID 26928762]
- RMD5 (located in peroxisome) [PMID 27663510]
- RMD5 (part of GID complex) [PMID 12686616]